The role of the MAPK–autophagy interplay in skin aging
Interplay between MAPK signaling pathway and autophagy in skin aging: mechanistic insights and therapeutic implications. Xu Liu, et al. Front Cell Dev Biol. 2025;13(NA). PMC12245914, F5

Summary of the role of the MAPK–autophagy interplay in skin aging. Under stress conditions, the interplay between the MAPK signaling and autophagy plays a crucial regulatory role in key skin cell populations: in keratinocytes, it regulates cell proliferation, differentiation, and migration, influencing epidermal barrier function and the expression of aging-related biomarkers; in skin fibroblasts, it primarily modulates the crosstalk between autophagy and apoptosis and collagen synthesis and degradation, participating in skin aging; in melanocytes (a) it regulates melanogenesis (black pathway) and degradation (red pathway); and in melanoma (b) it exhibits pro-tumor (green pathway) and anti-tumor (black pathway) effects by modulating the balance between cell death and survival. In the diagram, the differently colored lines illustrate the regulatory mechanisms mediated by the interplay of specific MAPK subtypes and autophagy, and the dotted lines represent the overall activation/inhibition of the MAPK pathway.↑, upregulation; ↓, downregulation (Created with BioRender.com)

Candidate Homo sapiens genes, from OCR of the figure and alias matching: FGFR2, CCL2, BNIP3, ULK1, BRAF, MMP1, MMP9, MMP2, MITF, ATF4
